Escaping KRAS: Gaining Autonomy and Resistance to KRAS Inhibition in KRAS Mutant Cancers
Escaping KRAS: Gaining Autonomy and Resistance to KRAS Inhibition in KRAS Mutant Cancers. Yuta Adachi, et al. Cancers (Basel). 2021 Oct;13(20):5081. PMC8533927, F1

Heterogeneity of KRAS mutant cancer characterized by EMT and KRAS dependency. The role of mutant KRAS in proliferation and survival is variable in tumor cells driven by KRAS mutations. While KRAS-dependent cancer cells show an epithelial-like phenotype, KRAS is dispensable for the survival of mesenchymal-like KRAS mutant cancer cells. KRAS mutant cancer cells acquire mutant KRAS independency by various means: activation of RSK-mTOR pathway and/or KEAP1-NRF2 pathway, YAP activation, LKB1 loss, and mutant KRAS-independent PI3K activation. These bypass signaling pathways are involved in activation of survival signaling pathways, rewiring of metabolic pathways, and induction of EMT. EMT transcription factors also promote KRAS independency. The activated bypass signaling networks and EMT are interdependent. Abbreviations: EMT, Epithelial-to-mesenchymal transition; EMT-TFs, Epithelial-to-mesenchymal transition transcription factors; KEAP1, Kelch-like ECH-associated protein 1; KRAS, v-Ki-ras2 Kirsten rat sarcoma viral oncogene homolog; LKB1, liver kinase B1; mTOR, mammalian target of rapamycin; NRF2, Nuclear factor erythroid 2-related factor 2; PI3K, Phosphatidylinositol 3-Kinase; RSK, Ribosomal S6 kinase; YAP, Yes-associated Protein 1.

Possible Homo sapiens genes, matched automatically to the figure's text: KRAS, YAP1, ZEB1, KEAP1, PDK1
